ortho-quinones biosynthesis

Organisms with evidence: Vitis vinifera, Solanum tuberosum
Source: PlantCyc 17.0

Reaction steps:
1. catechol + dioxygen => H2O + 1,2-benzoquinone (EC 1.10.3.1; CATECHOL-OXIDASE-RXN)
   enzyme: catechol oxidase [Solanum tuberosum], encoded by PPO
   enzyme: polyphenol oxidase [Solanum lycopersicum], encoded by ppo; evidence: PMID 1633491. Note: A cDNA clone was isolated from Solanum tuberosum leaves. The cDNA encoded a gene called ppo, the expressed sequence shows similarity to polyphenol oxidase (ppo). Sequence analysis reveals that it has copper-binding regions similar to tyroniases. This gene seems to be developmentally regulated and is detectable in young leaves.
   enzyme: polyphenol oxidase [Solanum lycopersicum], encoded by ppo; evidence: PMID 8098228. Note: A cDNA clone was isolated from Lycopersicon esculentum. The cDNA encoded a polyphenol oxidase which belonged to a gene family of 7polyphenol oxidases. These genes fall into three structural groups and the gene ppoA belongs to group III. All ppo genes lacked introns, and had transit peptides characteristic of proteins targeted to thylakoid lumen. This enzyme has two copper-binding domains similar to tyrosinases.

Genes (2): PPO, ppo

Identifier: PWY-6752
Pathway class: Aromatic Compound Degradation
Expected taxonomic range: Embryophyta
References: PMID 20039636, 7948897, 15826049, 7678763, 8098228

Summary:
One of the reasons for fruit browning is the catalytic oxidation of phenolic substrates by polyphenoloxidase (PPO). Polyphenol oxidases catalyze two distinct reactions: the hydroxylation of monophenols to o-diphenols (EC 1.14.18.1), and the dehydrogenation of o-dihydroxyphenols to o-quinones (EC 1.10.3.1). The products of the latter reaction are strong electrophiles that autoxidize, forming melanin, and are also capable of covalently modifying and crosslinking a variety of cellular nucleophiles. The formation of quinone adducts, usually brown or black, is the primary effect of PPO on fruit browning [PMID 7678763]. Some PPO endogenous substrates that have been identified in the pericarp tissues include flavan-3-ols and their dimers in lychee and longan, proanthocyanidins, (+)-catechin, and phlorizin in apple, dopamine in banana, and (-)-epicatechin and proanthocyanidin A2 in rambutan [PMID 20722899]. This pathway shows the biosynthesis of a typical o-diquinone, 1,2-benzoquinone, by the action of catechol oxidases in potato tubers [PMID 7678763] and fruits of tomato plants [PMID 8098228]. In tomato the PPOs belong to a gene family of seven members. They fall into three structural classes and all are located on chromosome 8. The PPOs encode copper-binding sites typical of bacterial and fungal PPOs [PMID 8098228]. Understanding this pathway is crucial to finding ways of delaying or preventing browning, as pericarp browning of fruits has serious commercial implications for storage and transport
